chanoclavine-I dehydrogenase
KEGG ortholog K17746
Symbol: ChaDH
EC: 1.1.1.332

## Reactions catalysed
- Chanoclavine-I + NAD+ <=> Chanoclavine-I aldehyde + NADH + H+ (R10128)

## Pathways
- Indole alkaloid biosynthesis (map00901)
- Metabolic pathways (map01100)
- Biosynthesis of secondary metabolites (map01110)

## Modules
- Chanoclavine aldehyde biosynthesis, tryptophan => chanoclavine-I aldehyde (M00963)

## Functional classification
- Enzymes > 1. Oxidoreductases > 1.1  Acting on the CH-OH group of donors > 1.1.1  With NAD+ or NADP+ as acceptor > 1.1.1.332  chanoclavine-I dehydrogenase

## References
- Wallwey C et al. Ergot alkaloid biosynthesis in Aspergillus fumigatus: conversion of chanoclavine-I to chanoclavine-I aldehyde catalyzed by a short-chain alcohol dehydrogenase FgaDH. Arch Microbiol 192:127-34 (2010) doi:10.1007/s00203-009-0536-1
- Wallwey C et al. Genome mining reveals the presence of a conserved gene cluster for the biosynthesis of ergot alkaloid precursors in the fungal family Arthrodermataceae. Microbiology 158:1634-44 (2012) doi:10.1099/mic.0.056796-0
